ENO1 (Homo sapiens): relations recorded in KEGG
The pairs below are inferred automatically from reactions and complexes. Any citations are for those, not for the pair itself.

ENO1 catalyses a step that precedes the step catalysed by NANS [PMID 1369209, 2462567, 3208766, 3529090, 4413246, 10749855 and 2 more].